SBML model, repository biomodels-net/path2models: TGF-beta signaling pathway

Organism: Homo sapiens
Annotated as: KEGG hsa04350, GO:0007179

Model of “TGF-beta signaling pathway” in “Homo sapiens (human)”
The transforming growth factor-beta (TGF-beta) family members, which include TGF-betas, activins and bone morphogenetic proteins (BMPs), are structurally related secreted cytokines found in species ranging from worms and insects to mammals. A wide spectrum of cellular functions such as proliferation, apoptosis, differentiation and migration are regulated by TGF-beta family members. TGF-beta family member binds to the Type II receptor and recruits Type I, whereby Type II receptor phosphorylates and activates Type I. The Type I receptor, in turn, phosphorylates receptor-activated Smads ( R-Smads: Smad1, Smad2, Smad3, Smad5, and Smad8). Once phosphorylated, R-Smads associate with the co-mediator Smad, Smad4, and the heteromeric complex then translocates into the nucleus. In the nucleus, Smad complexes activate specific genes through cooperative interactions with other DNA-binding and coactivator (or co-repressor) proteins.
Original Entry
KGML comment: “Creation date: Apr 13, 2010 12:19:42 +0900 (GMT+09:00)”
KGML version was: 0.71

Compartments: TGF-beta signaling pathway (size 1)

Species
- LTBP1: symbol qual_LTBP1; KEGG hsa:4052; GeneID 4052; OMIM:150390; Ensembl ENSG00000049323; UniProt Q14766 LTBP1; UniProt B7ZLY3; hgnc HGNC:6714. Original Kegg Entry Description for “LTBP1, MGC163161”: latent transforming growth factor beta binding protein 1
- COMP: symbol qual_COMP; KEGG hsa:1311; KEGG hsa:7057; KEGG hsa:7058; KEGG hsa:7059; KEGG hsa:7060; GeneID 1311; GeneID 7057; GeneID 7058. Original Kegg Entry Description for “COMP, EDM1, EPD1, MED, MGC131819, MGC149768, PSACH, THBS5”: cartilage oligomeric matrix protein Description for “THBS1, THBS, THBS-1, TSP, TSP-1, TSP1”: thrombospondin 1 Description for “THBS2, TSP2”: thrombospondin 2 Description for “THBS3, MGC119564, MGC119565, TSP3”: thrombospondin 3 Description for “THBS4, TSP4”: thrombospondin 4
- CUL1: symbol qual_CUL1; KEGG hsa:8454; GeneID 8454; OMIM:603134; Ensembl ENSG00000055130; UniProt Q13616 CUL1; UniProt B3KTW0; hgnc HGNC:2551. Original Kegg Entry Description for “CUL1, MGC149834, MGC149835”: cullin 1
- RBX1: symbol qual_RBX1; KEGG hsa:9978; GeneID 9978; OMIM:603814; Ensembl ENSG00000100387; UniProt P62877 RBX1; hgnc HGNC:9928. Original Kegg Entry Description for “RBX1, BA554C12.1, FLJ60363, MGC13357, MGC1481, RNF75, ROC1”: ring-box 1, E3 ubiquitin protein ligase
- Apoptosis: symbol qual_Apoptosis; KEGG hsa04210; GO:0006915. Original Kegg Entry Apoptosis - Homo sapiens (human)
- Cell cycle: symbol qual_Cell_cycle; KEGG hsa04110; GO:0000278. Original Kegg Entry Cell cycle - Homo sapiens (human)
- Ubiquitin mediated proteolysis: symbol qual_Ubiquitin_mediated_proteolysis; KEGG hsa04120; GO:0016567. Original Kegg Entry Ubiquitin mediated proteolysis - Homo sapiens (human)
- MAPK signaling pathway: symbol qual_MAPK_signaling_pathway; KEGG hsa04010. Original Kegg Entry MAPK signaling pathway - Homo sapiens (human)
- SMAD4: symbol qual_SMAD4; KEGG hsa:4089; GeneID 4089; OMIM:600993; Ensembl ENSG00000141646; UniProt Q13485 SMAD4; hgnc HGNC:6770. Original Kegg Entry Description for “SMAD4, DPC4, JIP, MADH4”: SMAD family member 4
- SMAD: symbol qual_SMAD; KEGG hsa:4087; KEGG hsa:4088; GeneID 4087; GeneID 4088; OMIM:601366; OMIM:603109; Ensembl ENSG00000175387; Ensembl ENSG00000166949. Original Kegg Entry Description for “SMAD2, JV18, JV18-1, MADH2, MADR2, MGC22139, MGC34440, hMAD-2, hSMAD2”: SMAD family member 2 Description for “SMAD3, DKFZp586N0721, DKFZp686J10186, HSPC193, HsT17436, JV15-2, LDS1C, MADH3, MGC60396”: SMAD family member 3
- ACVR2: symbol qual_ACVR2; KEGG hsa:92; KEGG hsa:93; GeneID 92; GeneID 93; OMIM:102581; OMIM:602730; Ensembl ENSG00000121989; Ensembl ENSG00000114739. Original Kegg Entry Description for “ACVR2A, ACTRII, ACVR2”: activin A receptor, type IIA (EC:2.7.11.30) Description for “ACVR2B, ACTRIIB, ActR-IIB, HTX4, MGC116908”: activin A receptor, type IIB (EC:2.7.11.30)
- ACVR1C: symbol qual_ACVR1C; KEGG hsa:130399; GeneID 130399; OMIM:608981; Ensembl ENSG00000123612; UniProt Q8NER5 ACVR1C; hgnc HGNC:18123; EC 2.7.11.30. Original Kegg Entry Description for “ACVR1C, ACVRLK7, ALK7”: activin A receptor, type IC (EC:2.7.11.30)
- NODAL: symbol qual_NODAL; KEGG hsa:4838; GeneID 4838; OMIM:601265; Ensembl ENSG00000156574; UniProt Q96S42 NODAL; hgnc HGNC:7865. Original Kegg Entry Description for “NODAL, HTX5, MGC138230”: nodal homolog (mouse)
- SMAD: symbol qual_SMAD_1; KEGG hsa:4091; KEGG hsa:4092; GeneID 4091; GeneID 4092; OMIM:602931; OMIM:602932; Ensembl ENSG00000137834; Ensembl ENSG00000101665. Original Kegg Entry Description for “SMAD6, HsT17432, MADH6, MADH7”: SMAD family member 6 Description for “SMAD7, CRCS3, FLJ16482, MADH7, MADH8”: SMAD family member 7
- PITX2: symbol qual_PITX2; KEGG hsa:5308; GeneID 5308; OMIM:601542; Ensembl ENSG00000164093; UniProt Q99697 PITX2; hgnc HGNC:9005. Original Kegg Entry Description for “PITX2, ARP1, Brx1, IDG2, IGDS, IGDS2, IHG2, IRID2, MGC111022, MGC20144, Otlx2, PTX2, RGS, RIEG, RIEG1, RS”: paired-like homeodomain 2
- SP1: symbol qual_SP1; KEGG hsa:6667; GeneID 6667; OMIM:189906; Ensembl ENSG00000185591; UniProt P08047 SP1; UniProt E4Z9M7 SP1; hgnc HGNC:11205. Original Kegg Entry Description for “SP1”: Sp1 transcription factor
- EP300: symbol qual_EP300; KEGG hsa:1387; KEGG hsa:2033; GeneID 1387; GeneID 2033; OMIM:600140; OMIM:602700; Ensembl ENSG00000005339; Ensembl ENSG00000100393. Original Kegg Entry Description for “CREBBP, CBP, KAT3A, RSTS”: CREB binding protein (EC:2.3.1.48) Description for “EP300, KAT3B, RSTS2, p300”: E1A binding protein p300
- CDKN2B: symbol qual_CDKN2B; KEGG hsa:1030; GeneID 1030; OMIM:600431; Ensembl ENSG00000147883; UniProt P42772 CDKN2B; UniProt O15125 CDKN2B; hgnc HGNC:1788. Original Kegg Entry Description for “CDKN2B, CDK4I, INK4B, MTS2, P15, TP15, p15INK4b”: cyclin-dependent kinase inhibitor 2B (p15, inhibits CDK4)
- MYC: symbol qual_MYC; KEGG hsa:4609; GeneID 4609; OMIM:190080; Ensembl ENSG00000136997; UniProt P01106 MYC; hgnc HGNC:7553. Original Kegg Entry Description for “MYC, MRTL, bHLHe39, c-Myc”: v-myc myelocytomatosis viral oncogene homolog (avian)
- TFDP1: symbol qual_TFDP1; KEGG hsa:7027; GeneID 7027; OMIM:189902; Ensembl ENSG00000198176; UniProt Q14186 TFDP1; hgnc HGNC:11749. Original Kegg Entry Description for “TFDP1, DP1, DRTF1, Dp-1”: transcription factor Dp-1
- E2F: symbol qual_E2F; KEGG hsa:1874; KEGG hsa:1875; GeneID 1874; GeneID 1875; OMIM:600659; OMIM:600967; Ensembl ENSG00000205250; Ensembl ENSG00000133740. Original Kegg Entry Description for “E2F4, E2F-4”: E2F transcription factor 4, p107/p130-binding Description for “E2F5, E2F-5”: E2F transcription factor 5, p130-binding
- RBL: symbol qual_RBL; KEGG hsa:5933; KEGG hsa:5934; GeneID 5933; GeneID 5934; OMIM:116957; OMIM:180203; Ensembl ENSG00000080839; Ensembl ENSG00000103479. Original Kegg Entry Description for “RBL1, CP107, MGC40006, PRB1, p107”: retinoblastoma-like 1 (p107) Description for “RBL2, FLJ26459, P130, Rb2”: retinoblastoma-like 2 (p130)
- ID2: symbol qual_ID2; KEGG hsa:3397; KEGG hsa:3398; KEGG hsa:3399; KEGG hsa:3400; GeneID 3397; GeneID 3398; GeneID 3399; GeneID 3400. Original Kegg Entry Description for “ID1, ID, bHLHb24”: inhibitor of DNA binding 1, dominant negative helix-loop-helix protein Description for “ID2, GIG8, ID2A, ID2H, MGC26389, bHLHb26”: inhibitor of DNA binding 2, dominant negative helix-loop-helix protein Description for “ID3, HEIR-1, bHLHb25”: inhibitor of DNA binding 3, dominant negative helix-loop-helix protein Description for “ID4, IDB4, bHLHb27”: inhibitor of DNA binding 4, dominant negative helix-loop-helix protein
- ACVR1: symbol qual_ACVR1; KEGG hsa:90; GeneID 90; OMIM:102576; Ensembl ENSG00000115170; UniProt Q04771 ACVR1; UniProt D3DPA4; hgnc HGNC:171; EC 2.7.11.30. Original Kegg Entry Description for “ACVR1, ACTRI, ACVR1A, ACVRLK2, ALK2, FOP, SKR1, TSRI”: activin A receptor, type I (EC:2.7.11.30)
- INHB: symbol qual_INHB; KEGG hsa:3624; KEGG hsa:3625; KEGG hsa:3626; KEGG hsa:83729; GeneID 3624; GeneID 3625; GeneID 3626; GeneID 83729. Original Kegg Entry Description for “INHBA, EDF, FRP”: inhibin, beta A Description for “INHBB, MGC157939”: inhibin, beta B Description for “INHBC, IHBC”: inhibin, beta C Description for “INHBE, MGC4638”: inhibin, beta E
- FST: symbol qual_FST; KEGG hsa:10468; GeneID 10468; OMIM:136470; Ensembl ENSG00000134363; UniProt P19883 FST; hgnc HGNC:3971. Original Kegg Entry Description for “FST, FS”: follistatin
- LEFTY: symbol qual_LEFTY; KEGG hsa:10637; KEGG hsa:7044; GeneID 10637; GeneID 7044; OMIM:603037; OMIM:601877; Ensembl ENSG00000243709; Ensembl ENSG00000143768. Original Kegg Entry Description for “LEFTY1, LEFTB, LEFTYB”: left-right determination factor 1 Description for “LEFTY2, EBAF, LEFTA, LEFTYA, MGC46222, TGFB4”: left-right determination factor 2
- RPS6KB: symbol qual_RPS6KB; KEGG hsa:6198; KEGG hsa:6199; GeneID 6198; GeneID 6199; OMIM:608938; OMIM:608939; Ensembl ENSG00000108443; Ensembl ENSG00000175634. Original Kegg Entry Description for “RPS6KB1, PS6K, S6K, S6K1, STK14A, p70(S6K)-alpha, p70-S6K, p70-alpha”: ribosomal protein S6 kinase, 70kDa, polypeptide 1 (EC:2.7.11.1) Description for “RPS6KB2, KLS, P70-beta, P70-beta-1, P70-beta-2, S6K-beta2, S6K2, SRK, STK14B, p70(S6K)-beta, p70S6Kb”: ribosomal protein S6 kinase, 70kDa, polypeptide 2 (EC:2.7.11.1)
- PPP2: symbol qual_PPP2; KEGG hsa:5515; KEGG hsa:5516; KEGG hsa:5518; KEGG hsa:5519; GeneID 5515; GeneID 5516; GeneID 5518; GeneID 5519. Original Kegg Entry Description for “PPP2CA, PP2Ac, PP2CA, PP2Calpha, RP-C”: protein phosphatase 2, catalytic subunit, alpha isozyme (EC:3.1.3.16) Description for “PPP2CB, PP2Abeta, PP2CB”: protein phosphatase 2, catalytic subunit, beta isozyme (EC:3.1.3.16) Description for “PPP2R1A, MGC786, PP2A-Aalpha, PP2AAALPHA, PR65A”: protein phosphatase 2, regulatory subunit A, alpha (EC:3.1.3.16) Description for “PPP2R1B, MGC26454, PP2A-Abeta, PR65B”: protein phosphatase 2, regulatory subunit A, beta (EC:3.1.3.16)
- ROCK: symbol qual_ROCK; KEGG hsa:6093; KEGG hsa:9475; GeneID 6093; GeneID 9475; OMIM:601702; OMIM:604002; Ensembl ENSG00000067900; Ensembl ENSG00000134318. Original Kegg Entry Description for “ROCK1, MGC131603, MGC43611, P160ROCK, PRO0435, ROCK-I”: Rho-associated, coiled-coil containing protein kinase 1 (EC:2.7.11.1) Description for “ROCK2, KIAA0619, ROCK-II”: Rho-associated, coiled-coil containing protein kinase 2 (EC:2.7.11.1)
- RHOA: symbol qual_RHOA; KEGG hsa:387; GeneID 387; OMIM:165390; Ensembl ENSG00000067560; UniProt P61586 RHOA; UniProt Q9BVT0; hgnc HGNC:667. Original Kegg Entry Description for “RHOA, ARH12, ARHA, RHO12, RHOH12”: ras homolog gene family, member A
- ZFYVE: symbol qual_ZFYVE; KEGG hsa:9372; KEGG hsa:9765; GeneID 9372; GeneID 9765; OMIM:603755; OMIM:608880; Ensembl ENSG00000157077; Ensembl ENSG00000039319. Original Kegg Entry Description for “ZFYVE9, MADHIP, NSP, SARA, SMADIP”: zinc finger, FYVE domain containing 9 Description for “ZFYVE16, DKFZp686E13162, ENDOFIN, KIAA0305, PPP1R69”: zinc finger, FYVE domain containing 16
- SKP1: symbol qual_SKP1; KEGG hsa:100506332; KEGG hsa:6500; GeneID 6500; OMIM:601434; Ensembl ENSG00000113558; UniProt P63208 SKP1; hgnc HGNC:10899; EC 3.1.1.3. Original Kegg Entry Description for “SKP1, EMC19, MGC34403, OCP-II, OCP2, SKP1A, TCEB1L, p19A”: S-phase kinase-associated protein 1 (EC:3.1.1.3)
- MAPK: symbol qual_MAPK; KEGG hsa:5594; KEGG hsa:5595; GeneID 5594; GeneID 5595; OMIM:176948; OMIM:601795; Ensembl ENSG00000100030; Ensembl ENSG00000102882. Original Kegg Entry Description for “MAPK1, ERK, ERK2, ERT1, MAPK2, P42MAPK, PRKM1, PRKM2, p38, p40, p41, p41mapk”: mitogen-activated protein kinase 1 Description for “MAPK3, ERK-1, ERK1, ERT2, HS44KDAP, HUMKER1A, MGC20180, P44ERK1, P44MAPK, PRKM3, p44-ERK1, p44-MAPK”: mitogen-activated protein kinase 3
- SMAD: symbol qual_SMAD_2; KEGG hsa:4086; KEGG hsa:4090; KEGG hsa:4093; GeneID 4086; GeneID 4090; GeneID 4093; OMIM:601595; OMIM:603110. Original Kegg Entry Description for “SMAD1, BSP-1, BSP1, JV4-1, JV41, MADH1, MADR1”: SMAD family member 1 Description for “SMAD5, DKFZp781C1895, DKFZp781O1323, DWFC, JV5-1, MADH5”: SMAD family member 5 Description for “SMAD9, MADH6, MADH9, SMAD8, SMAD8A, SMAD8B”: SMAD family member 9
- SMURF: symbol qual_SMURF; KEGG hsa:57154; KEGG hsa:64750; GeneID 57154; GeneID 64750; OMIM:605568; OMIM:605532; Ensembl ENSG00000198742; Ensembl ENSG00000108854. Original Kegg Entry Description for “SMURF1, KIAA1625”: SMAD specific E3 ubiquitin protein ligase 1 Description for “SMURF2, DKFZp686F0270, MGC138150”: SMAD specific E3 ubiquitin protein ligase 2
- TGFBR2: symbol qual_TGFBR2; KEGG hsa:7048; GeneID 7048; OMIM:190182; Ensembl ENSG00000163513; UniProt P37173 TGFBR2; UniProt D2JYI1; UniProt A3QNQ0; hgnc HGNC:11773. Original Kegg Entry Description for “TGFBR2, AAT3, FAA3, LDS1B, LDS2B, MFS2, RIIC, TAAD2, TGFR-2, TGFbeta-RII”: transforming growth factor, beta receptor II (70/80kDa)
- TGFBR1: symbol qual_TGFBR1; KEGG hsa:7046; GeneID 7046; OMIM:190181; Ensembl ENSG00000106799; UniProt P36897 TGFBR1; UniProt Q5T7S2; hgnc HGNC:11772; EC 2.7.11.30. Original Kegg Entry Description for “TGFBR1, AAT5, ACVRLK4, ALK-5, ALK5, LDS1A, LDS2A, MSSE, SKR4, TGFR-1”: transforming growth factor, beta receptor 1 (EC:2.7.11.30)
- TGFB: symbol qual_TGFB; KEGG hsa:7040; KEGG hsa:7042; KEGG hsa:7043; GeneID 7040; GeneID 7042; GeneID 7043; OMIM:190180; OMIM:190220. Original Kegg Entry Description for “TGFB1, CED, DPD1, LAP, TGFB, TGFbeta”: transforming growth factor, beta 1 Description for “TGFB2, MGC116892, TGF-beta2”: transforming growth factor, beta 2 Description for “TGFB3, ARVD, FLJ16571, TGF-beta3”: transforming growth factor, beta 3
- DCN: symbol qual_DCN; KEGG hsa:1634; GeneID 1634; OMIM:125255; Ensembl ENSG00000011465; UniProt P07585 DCN; UniProt Q6FH10; hgnc HGNC:2705. Original Kegg Entry Description for “DCN, CSCD, DSPG2, PG40, PGII, PGS2, SLRR1B”: decorin
- TNF: symbol qual_TNF; KEGG hsa:7124; GeneID 7124; OMIM:191160; Ensembl ENSG00000232810; UniProt P01375 TNF; UniProt C1K3N5; UniProt Q5STB3; hgnc HGNC:11892. Original Kegg Entry Description for “TNF, DIF, TNF-alpha, TNFA, TNFSF2”: tumor necrosis factor
- IFNG: symbol qual_IFNG; KEGG hsa:3458; GeneID 3458; OMIM:147570; Ensembl ENSG00000111537; UniProt P01579 IFNG; hgnc HGNC:5438. Original Kegg Entry Description for “IFNG, IFG, IFI”: interferon, gamma
- AMHR2: symbol qual_AMHR2; KEGG hsa:269; KEGG hsa:659; GeneID 269; GeneID 659; OMIM:600956; OMIM:600799; Ensembl ENSG00000135409; Ensembl ENSG00000204217. Original Kegg Entry Description for “AMHR2, AMHR, MISR2, MISRII, MRII”: anti-Mullerian hormone receptor, type II (EC:2.7.11.30) Description for “BMPR2, BMPR-II, BMPR3, BMR2, BRK-3, FLJ41585, FLJ76945, PPH1, T-ALK”: bone morphogenetic protein receptor, type II (serine/threonine kinase)
- BMPR1: symbol qual_BMPR1; KEGG hsa:657; KEGG hsa:658; GeneID 657; GeneID 658; OMIM:601299; OMIM:603248; Ensembl ENSG00000107779; Ensembl ENSG00000138696. Original Kegg Entry Description for “BMPR1A, 10q23del, ACVRLK3, ALK3, CD292, SKR5”: bone morphogenetic protein receptor, type IA (EC:2.7.11.30) Description for “BMPR1B, ALK-6, ALK6, CDw293”: bone morphogenetic protein receptor, type IB (EC:2.7.11.30)
- BMP4: symbol qual_BMP4; KEGG hsa:151449; KEGG hsa:268; KEGG hsa:353500; KEGG hsa:392255; KEGG hsa:650; KEGG hsa:652; KEGG hsa:653; KEGG hsa:654. Original Kegg Entry Description for “GDF7, BMP12”: growth differentiation factor 7 Description for “AMH, MIF, MIS”: anti-Mullerian hormone Description for “BMP8A, FLJ14351, FLJ45264”: bone morphogenetic protein 8a Description for “GDF6, BMP13, CDMP2, KFM, KFS, KFS1, KFSL, MCOP4, MCOPCB6, MGC158100, MGC158101, SCDO4, SGM1”: growth differentiation factor 6 Description for “BMP2, BDA2, BMP2A”: bone morphogenetic protein 2 Description for “BMP4, BMP2B, BMP2B1, MCOPS6, OFC11, ZYME”: bone morphogenetic protein 4 Description for “BMP5, MGC34244”: bone morphogenetic protein 5 Description for “BMP6, VG
- NOG: symbol qual_NOG; KEGG hsa:9241; GeneID 9241; OMIM:602991; Ensembl ENSG00000183691; UniProt Q13253 NOG; hgnc HGNC:7866. Original Kegg Entry Description for “NOG, SYM1, SYNS1”: noggin
- CHRD: symbol qual_CHRD; KEGG hsa:8646; GeneID 8646; OMIM:603475; Ensembl ENSG00000090539; UniProt Q9H2X0 CHRD; hgnc HGNC:1949. Original Kegg Entry Description for “CHRD, MGC133038”: chordin
- undefined: symbol qual_undefined; KEGG hsa:4089; KEGG hsa:4087; KEGG hsa:4088. Original Kegg Entry This species is a group, consisting of 2 components: SMAD4 SMAD

Logical rules
- TGFBR2: 
   inputs: TGFB (activates)
- AMHR2: 
   inputs: BMP4 (activates)
- ACVR2: 
   inputs: INHB (activates)
- ACVR2: 
   inputs: NODAL (activates)
- SMAD (qual_SMAD_2): 
   inputs: BMPR1 (regulates)
- SMAD (qual_SMAD): 
   inputs: TGFBR1 (regulates)
- SMAD (qual_SMAD): 
   inputs: ACVR1 (regulates)
- SMAD (qual_SMAD): 
   inputs: ACVR1C (regulates)
- SMAD4: 
   inputs: SMAD (qual_SMAD_2) (activates)
- SMAD4: 
   inputs: SMAD (qual_SMAD) (activates)
- SMAD4: 
   inputs: SMAD (qual_SMAD) (activates)
- SMAD4: 
   inputs: SMAD (qual_SMAD) (activates)
- undefined: 
   inputs: undefined (activates)
- undefined: 
   inputs: undefined (activates)
- ID2: 
   inputs: undefined (activates)
- PITX2: 
   inputs: undefined (activates)
- CDKN2B: 
   inputs: undefined (activates)
- MYC: 
   inputs: undefined (inhibits)
- CDKN2B: 
   inputs: MYC (inhibits)
- SMAD (qual_SMAD): 
   inputs: undefined (inhibits)
- SMAD (qual_SMAD): 
   inputs: SMAD (qual_SMAD_1) (inhibits)
- SMAD (qual_SMAD_2): 
   inputs: SMAD (qual_SMAD_1) (inhibits)
- SMAD (qual_SMAD): 
   inputs: SMAD (qual_SMAD_1) (inhibits)
- SMAD (qual_SMAD): 
   inputs: SMAD (qual_SMAD_1) (inhibits)
- BMP4: 
   inputs: CHRD (inhibits)
- BMP4: 
   inputs: NOG (inhibits)
- LTBP1: 
   inputs: COMP (inhibits)
- TGFB: 
   inputs: LTBP1 (inhibits)
- TGFB: 
   inputs: DCN (inhibits)
- TGFB: 
   inputs: INHB (inhibits)
- TGFB: 
   inputs: LEFTY (inhibits)
- INHB: 
   inputs: FST (inhibits)
- NODAL: 
   inputs: INHB (inhibits)
- NODAL: 
   inputs: LEFTY (inhibits)
- undefined: 
   inputs: SMURF (inhibits)
- SMURF: 
   inputs: SMAD (qual_SMAD_1) (regulates)
- SMAD (qual_SMAD): 
   inputs: ZFYVE (regulates)
- ROCK: 
   inputs: RHOA (activates)
- RPS6KB: 
   inputs: PPP2 (regulates)
- RHOA: 
   inputs: TGFBR2 (activates)
- PPP2: 
   inputs: TGFBR2 (activates)
- SMAD (qual_SMAD_1): 
   inputs: IFNG (regulates)
- SMAD (qual_SMAD_1): 
   inputs: TNF (regulates)
- undefined: 
   inputs: MAPK (inhibits)
- undefined: 
   inputs: MAPK (inhibits)